The Huntingtin (HTT) Family (TC 8.A.222)
========================================

Transporter Classification Database family. Class 8: Accessory Factors Involved in Transport; subclass 8.A: Auxiliary transport proteins.

The Huntingtin (HTT) Family Huntingtin (Huntington disease protein (HD protein) may play a role in microtubule-mediated transport or vesicle function. The N-terminus is myristoylated; the protein, of 3142 aas with as many as 19 TMSs, promotes the formation of autophagic vesicles. There are 5 cleavage sites, where cleavage is catalyzed by caspases 3 and 6. Huntingtin has a membrane association signal that can modulate huntingtin aggregation, nuclear entry and toxicity (Atwal et al. 2007). The mutant Huntingtin protein colocalizes with AKAP8L in the nuclear matrix of Huntington disease neurons. It shuttles between the cytoplasm and the nucleus in a Ran GTPase-independent manner (Cornett et al. 2005). The neurodegenerative disorder is characterized by involuntary movements (chorea), general motor impairment, psychiatric disorders and dementia. Onset of the disease occurs usually in the third or fourth decade of life. Onset and clinical course depend on the degree of poly-Gln repeat expansion, longer expansions resulting in earlier onset and more severe clinical manifestations. Neuropathology of Huntington disease displays a distinctive pattern with loss of neurons, especially in the caudate and putamen.